Krt10 (MGI:MGI:96685)
GO-CAM causal activity model. Organism: Mus musculus.

Annotated activities:
- Krt10 has cytoskeletal protein binding; occurs in keratinocyte; occurs in pinna [genetic interaction: PMID 24751727]
- Krt10 has cytoskeletal protein binding; occurs in epidermis suprabasal layer; occurs in keratinocyte [genetic interaction: PMID 24751727]
- Krt10 acts causally upstream of or within keratinocyte development (occurs in pinna) [genetic interaction: PMID 24751727]
- Krt10 acts causally upstream of or within intermediate filament organization (occurs in keratinocyte) [genetic interaction: PMID 24751727]
- Krt10 acts causally upstream of or within cellular response to calcium ion [direct assay: PMID 19303854]
- Krt10 acts causally upstream of or within epithelial cell differentiation (results in acquisition of features of basal cell of epidermis) [direct assay: PMID 19303854]
- Krt10 acts causally upstream of or within intermediate filament organization (occurs in epidermis suprabasal layer) [genetic interaction: PMID 24751727]
- Krt10 acts causally upstream of or within keratinocyte development (occurs in epidermis suprabasal layer) [genetic interaction: PMID 24751727]
- Krt10 acts causally upstream of or within epidermis development (occurs in pinna) [genetic interaction: PMID 24751727]
- Krt10 acts causally upstream of or within intermediate filament organization (occurs in pinna) [genetic interaction: PMID 24751727]
Other statements:
- Krt10 (located in keratin filament (part of keratinocyte; part of epidermis suprabasal layer)) [direct assay: PMID 24751727]
- Krt10 (located in keratin filament (part of pinna; part of keratinocyte)) [direct assay: PMID 24751727]
- Krt10 (located in keratin filament) [direct assay: PMID 14673151]